Increase, Clonal Expansion of Altered Hepatic Foci leads to Increase, hepatocellular adenomas and carcinomas
Key event relationship 1232, AOP-Wiki
Upstream event: Increase, Clonal Expansion of Altered Hepatic Foci
Downstream event: Increase, hepatocellular adenomas and carcinomas

Part of:
- PPARα activation leading to hepatocellular adenomas and carcinomas in rodents (AOP 37)